L-leucine biosynthesis in Deinococcus deserti (strain DSM 17065 / CIP 109153 / LMG 22923 / VCD115)

Class: Amino-acid biosynthesis

Sub-pathway: L-leucine from 3-methyl-2-oxobutanoate
Step 2 of 4: 3-isopropylmalate dehydratase small subunit, gene leuD (Deide_12400), UniProt C1CVE0, EC 4.2.1.33
  (2R,3S)-3-isopropylmalate = (2S)-2-isopropylmalate [RHEA:32287]
  Function: Catalyzes the isomerization between 2-isopropylmalate and 3-isopropylmalate, via the formation of 2-isopropylmaleate.
  Evidence for the pathway: by sequence model
